6-codeinone
Homo sapiens, Comparative Toxicogenomics Database, MeSH C046414

6-codeinone results in increased activity of protein:
- CASP3, CASP9 (PMID 12894543)

6-codeinone results in increased expression of protein:
- BAX (PMID 12894543)

6-codeinone results in decreased expression of protein:
- BCL2 (PMID 12894543)

6-codeinone results in increased cleavage of protein:
- CASP3 (PMID 12606908)

6-codeinone affects the localization of protein:
- CYCS (PMID 12894543)

Effects on cell and tissue processes:
- 6-codeinone results in increased cell death, in HL-60 Cells (PMID 17094451)
- Acetylcysteine inhibits the reaction [6-codeinone results in increased cell death], in HL-60 Cells (PMID 17094451)
- 6-codeinone results in increased positive regulation of apoptotic DNA fragmentation, in HL-60 Cells (PMID 12606908)
- 6-codeinone results in increased positive regulation of cell death, in Lung, Cell Line, Tumor (PMID 12606908)
- 6-codeinone results in increased positive regulation of cell death, in MCF-7 Cells (PMID 12606908)
- 6-codeinone results in increased positive regulation of cell death, in Periodontal Ligament, Fibroblasts, Cells, Cultured (PMID 12606908)
- 6-codeinone results in increased positive regulation of cell death, in Gingiva, Fibroblasts, Cells, Cultured (PMID 12606908)
- 6-codeinone results in increased positive regulation of cell death, in Dental Pulp, Cells, Cultured (PMID 12606908)
- 6-codeinone results in increased positive regulation of release of cytochrome c from mitochondria, in HL-60 Cells (PMID 12606908)
